Illustrative diagram for exosome-mediated transfer of therapeutic resistance in the tumor microenvironment (TME)
Extracellular vesicles in the tumor microenvironment: old stories, but new tales. Liu Han, et al. Mol Cancer. 2019;18:59. PMC6441234, F1

Illustrative diagram for exosome-mediated transfer of therapeutic resistance in the tumor microenvironment (TME). Drug-resistant (donor) cells may communicate with drug-sensitive (recipient) cells by the intercellular transfer of various types of EVs, such as exosomes (usually expressing tetraspanins such as CD9/63/81, TSG101 and syntenin-1), which are of endocytic origin []. Upon fusion of secretory multivesicular bodies (MVBs) with the plasma membrane, exosomes are released into the extracellular space. The initial steps of this process are usually modulated by the endosomal sorting complex required for transport (ESCRT) []. The mechanisms involved in the release of exosomes are also regulated by other protein families, such as Rab GTPases and SNARES [, ]. Once EVs reach the recipient cells, they may fuse with their plasma membrane or be internalized by the endocytic pathway. Exosomes may transfer miRNAs, lncRNAs, proteins (such as drug-efflux pumps), and other key players responsible for drug resistance, which allows de novo development or horizontal dissemination of cancer resistance traits to the recipient cell populations. For example, mesenchymal stem cell (MSC)-derived exosomes trigger the activation of calcium-dependent protein kinases and EGFR/Ras/Raf/Mek/Erk kinase cascade in gastric cancer cells, while polarized macrophages promote cisplatin resistance of gastric cancer cells by exosomal transfer of miR-21 which functionally activates PI3K/AKT signaling via down-regulation of PTEN in recipient cells [, ]

Text mining of the figure suggests these Homo sapiens genes: RBM11, H19, DNMT1, EGFR, TSG101, CD63, CD9, PTEN
